1,2-bis(2-aminophenoxy)ethane N,N,N',N'-tetraacetic acid acetoxymethyl ester
Bos taurus, Comparative Toxicogenomics Database, MeSH C070379

Interactions in context:
- 1,2-bis(2-aminophenoxy)ethane N,N,N',N'-tetraacetic acid acetoxymethyl ester inhibits the reaction [Dinoprost inhibits the reaction [LHB protein results in increased secretion of Progesterone]] (PMID 17760987)
- 1,2-bis(2-aminophenoxy)ethane N,N,N',N'-tetraacetic acid acetoxymethyl ester inhibits the reaction [LHB protein results in increased secretion of Progesterone] (PMID 17760987)
- 1,2-bis(2-aminophenoxy)ethane N,N,N',N'-tetraacetic acid acetoxymethyl ester inhibits the reaction [tert-Butylhydroperoxide results in increased activity of PLA2G4A protein] (PMID 16291515)
